hsa-miR-148a-5p
Homo sapiens, DIANA-TarBase

Experimentally supported targets (167):
XPR1, DNM3, PKD2, DR1, ZZZ3, SLC2A3, BRK1, AGPS, RIOK3, HLA-DPA1, KLF12, TSC22D2, FAM135A, YRDC, SIRT1, CDKN1B, ANKFY1, LNPEP, BTBD3, UACA, NDRG4, CPEB2, CEP57L1, YWHAB, HSBP1,
QNG1, NKIRAS1, ZNF664, APOBEC3B, NXF1, PPTC7, TRIB1, MAP1B, SLC15A2, ZNF507, SEC24D, NR5A2, LY9, DHRS11, SELENOI, CCDC88A, SEMA6D, TNRC6B, BCAR3, UBXN7, SLC30A1, LRIF1, ZC3H12C, TMEM170A, ELOVL5,
PEX13, GPATCH8, CPNE3, DOCK6, CAMK2G, EMC1, F13A1, ROCK2, TPMT, FAM120A, NRAS, SMAD2, CLEC2D, ZBTB6, ARL5B, RHBDF2, EP300, DDO, PTAR1, PLIN5, LRP12, DESI2, NF1, PRPF4, GFPT1,
ANKRD52, CCNG1, FAM32A, LCOR, GRB2, SP110, BMP2K, E2F7, CYP1B1, SNX21, RNF2, POU6F1, TMEM181, DDX60L, TIMCC, NUCLEOLIN, OAS2, WNK1, SGK1, RASSF8, FHIP2A, KLHL15, KLF6, KCND3, NBAS,
CGGBP1, HGSNAT, PCNX4, KBTBD8, AFF1, IFT38, APPL1, MYO9B, DGLUCY, APOBEC3G, PPM1A, DSTN, ADAM9, TTC17, HERPUD2, FAM219B, ZBTB38, MRPL18, KLHL28, RANBP6, SYNE2, ATP7A, TBC1D24, SASS6, SRRM2,
PCDHGB6, TRIO, CEP70, ICA1L, TMPO, PANK1, TSC22D3, JCAD, KMT2A, ENPP4, FYTTD1, LY75, ITGB8, DNTTIP2, ZNF292, EAF1, MARCHF8, LIN52, MMD, AHRR, N4BP2L1, PDCD5, TMED7, PKP4, PANK3,
SPATA13, AGTPBP1, ABCE1, DHRS7, KIAA0040, CRYBG1, HNRNPH2, CD48, ENC1, RC3H2, SOX9, COX8A, EI24, CTNNB1, PUM2, PCDHB4, PPP1R10
